PLCB4, phospholipase C, beta 4 (Macaca mulatta)

Lipid-related gene in the LIPID MAPS Proteome Database (LMP014608). Gene ID 718418.

Alternate names: phospholipase C, beta 4;
Map Location: chromosome:10